SynGO synapse annotation of Rplp2
GO-CAM causal activity model. Organism: Mus musculus.
Rationale: The supplemental table S1 contains proteins identified in the PSD preparation (Synaptic junctional protein preparation). For proteins coming from datasets derived from PSD (detergent-resistant synaptic junctions) preparations without defined selection / enrichment of the pre- or postsynaptic compartment we cannot assign these proteins to excitatory and/or inhibitory nor to the presynapse or / and postsynapse without further information.. Experimental description: Briefly adult mouse brains (2-16 months, 20 animals, 10 g wet weight) were homogenized ... p. 915

Annotated activities:
1. activity of Rplp2 [cell fractionation, mass spectrometry: PMID 16452087]
   occurs in: synapse (part of brain) [PMID 16452087]

Gene products: Rplp2